Pathway figure: Molecules involved during pancreatic development
Paper: The Role of CXCL12-CXCR4 Signaling Pathway in Pancreatic Development. Keiichi Katsumoto, et al. Theranostics. 2013;3(1):11-17. PMC3563076, Figure 2
Automatic matches of the figure's words to Homo sapiens gene names (unchecked): POU3F4, FOXA1, PDX1, MAFA, FOXA2, PTF1A, SOX9, NEUROG3, FGF2, ECEL1, PAX4, OCEL1

Caption: The molecules involved during pancreatic development. The pre-pancreatic endoderm receives the Pdx1 inducing signals from the angioblasts (One of the candidate signal is Retinoic Acid; RA). And next, Pdx1-expressing pre-pancreas endoderm receives the pancreatic maintenance signals sequentially from the notochord, then from the endothelial cells. The pancreatic progenitor cells are induced and these cells express Pdx1, Sox9 and Ptf1a. All endocrine cells are generated from neurogenin 3 (Neurog3)- expressing endocrine progenitor cells, which then differentiate into endocrine cells expressing specific set of transcription factors.
